Pathway figure: Simplified ketone body metabolic pathway
Paper: Across-Experiment Transcriptomics of Sheep Rumen Identifies Expression of Lipid/Oxo-Acid Metabolism and Muscle Cell Junction Genes Associated With Variation in Methane-Related Phenotypes. Ruidong Xiang, et al. Front Genet. 2018;9:330. PMC6109778, F3
Candidate Homo sapiens genes, from OCR of the figure and alias matching: HMGCS2, HMGCL, ACAT1, ACSS1, ACADS, BDH1, ACSF2, ECHS1, HADH

Caption: Simplified ketone body metabolic pathway. Key enzymes were based on the encoding genes which were present in both AUS and NZ () metabolism gene networks. These presented genes were indicated by red text. Dashed arrow represents a hypothesized contribution of ACSF2 to butyryl-CoA synthesis.
